Reaction: Trehalose 6-phosphate + H2O <=> Trehalose + Orthophosphate
KEGG reaction R06228

Equation:
Trehalose 6-phosphate + H2O <=> Trehalose + Orthophosphate

Compounds:
H2O (C00001, H2O)
Orthophosphate (C00009, H3PO4)

Enzymes:
trehalose-phosphatase (EC 3.1.3.12)

Comment:
Same as: R02778
